WICH complex

Organism: Homo sapiens

Subunits:
Tyrosine-protein kinase BAZ1B (BAZ1B, UniProt Q9UIG0), EC 2.7.10.2. Atypical tyrosine-protein kinase that plays a central role in chromatin remodeling and acts as a transcription regulator. Involved in DNA damage response by phosphorylating 'Tyr-142' of histone H2AX (H2AXY142ph). H2AXY142ph plays a central role in DNA repair and acts as a mark that distinguishes between apoptotic and repair responses to genotoxic stress. Essential component of the WICH complex, a chromatin remodeling complex that mobilizes nucleosomes and reconfigures irregular chromatin to a regular nucleosomal array structure. The WICH complex regulates the transcription of various genes, has a role in RNA polymerase I and RNA polymerase III transcription, mediates the histone H2AX phosphorylation at 'Tyr-142', and is involved in the maintenance of chromatin structures during DNA replication processes. In the complex, it mediates the recruitment of the WICH complex to replication foci during DNA replication.
SWI/SNF-related matrix-associated actin-dependent regulator of chromatin subfamily A member 5 (SMARCA5, UniProt O60264), EC 3.6.4.-. Helicase that possesses intrinsic ATP-dependent nucleosome-remodeling activity. Complexes containing SMARCA5 are capable of forming ordered nucleosome arrays on chromatin; this may require intact histone H4 tails. Also required for replication of pericentric heterochromatin in S-phase specifically in conjunction with BAZ1A. Probably plays a role in repression of polI dependent transcription of the rDNA locus, through the recruitment of the SIN3/HDAC1 corepressor complex to the rDNA promoter. Essential component of the WICH complex, a chromatin remodeling complex that mobilizes nucleosomes and reconfigures irregular chromatin to a regular nucleosomal array structure. The WICH complex regulates the transcription of various genes, has a role in RNA polymerase I and RNA polymerase III transcription, mediates the histone H2AX phosphorylation at 'Tyr-142', and is involved in the maintenance of chromatin structures during DNA replication processes. Essential component of the NoRC (nucleolar remodeling complex) complex, a complex that mediates silencing of a fraction of rDNA by recruiting histone-modifying enzymes and DNA methyltransferases, leading to heterochromatin formation and transcriptional silencing.